Reaction: H(+) (MNXM1) + AMP (MNXM728294) = 3',5'-cyclic AMP (MNXM243) + H2O (WATER)
Mass and charge balanced.
Compounds:
- H(+) (MNXM1; mnx:PROTON), H, charge 1, SMILES [H+]
- AMP (MNXM728294; chebi:456215), C10H12N5O7P, charge -2, SMILES NC1=NC=NC2=C1N=CN2[C@@H]1O[C@H](COP(=O)([O-])[O-])[C@@H](O)[C@H]1O
- 3',5'-cyclic AMP (MNXM243; chebi:58165), C10H11N5O6P, charge -1, SMILES NC1=C2N=CN([C@@H]3O[C@@H]4COP(=O)([O-])O[C@H]4[C@H]3O)C2=NC=N1
- H2O (WATER; mnx:WATER), H2O, charge 0, SMILES [H]O[H]

The same reaction in each source database:
- BiGG: AMP C10H12N5O7P + H+ = H2O H2O + CAMP C10H11N5O6P
- BiGG: AMP C10H12N5O7P + H+ = CAMP C10H11N5O6P + H2O H2O
- BiGG: H+ + AMP C10H12N5O7P = H2O H2O + CAMP C10H11N5O6P
- KEGG: 3',5'-Cyclic AMP + H2O <=> AMP
- MetaCyc: cyclic-AMP + H2O => H+ + AMP
- Rhea: 3',5'-cyclic AMP + H2O = AMP + H(+)
- SABIO-RK: H2O + 3',5'-Cyclic AMP = AMP
- ModelSEED: H2O + cAMP = AMP + H+
- VMH: Water + 3,5-cyclic AMP(1-) => h + AMP

Names: Adenosine 3',5'-phosphate 5'-nucleotidohydrolase, nucleus; 3',5'-cyclic-nucleotide phosphodiesterase; 3',5'-cyclic-nucleotide phosphodiesterase,Golgi; adenosine 3',5'-phosphate 5'-nucleotidohydrolase; 3',5'-cyclic-AMP 5'-nucleotidohydrolase; 3',5'-cyclic-AMP phosphodiesterase; 3',5'-cyclic-nucleotide phosphodiesterase 2; Adenosine 3',5'-phosphate 5'-nucleotidohydrolase; PDE2A; PDE2B; PDE4; PDE7; PDE8; PDEB1; PDEB2; R00191; cAMP-specific PDE; cAMP-specific phosphodiesterase; adenosine 3',5'-phosphate 5'-nucleotidohydrolase, nucleus; R_APNn; 3',5'-cyclic-GMP phosphodiesterase; inorganic diphosphatase
EC numbers: 3.1.4.17 (3',5'-cyclic-nucleotide phosphodiesterase); 3.1.4.35 (3',5'-cyclic-GMP phosphodiesterase); 3.1.4.53 (3',5'-cyclic-AMP phosphodiesterase); 3.6.1.1 (inorganic diphosphatase)
Source identifiers: BiGG APNn, BiGG PDE1, BiGG PDE1g, KEGG R00191, MetaCyc RXN0-5038, Rhea 25277, SABIO-RK 292, ModelSEED rxn00140, ModelSEED rxn35432, VMH PDE1, VMH PDE1g
MetaNetX MNXR95886
